MvaU (mvaU, PA2667)

Organism: Pseudomonas aeruginosa PAO1
Location: Cytoplasmic
General function: regulation of L-arginine import, negative regulation of secondary metabolite biosynthetic process, regulation of transcription, DNA-templated
Specific function: transcription regulatory region DNA binding, DNA binding